PSY2, Psy2p (Saccharomyces cerevisiae S288c)

Lipid-related gene in the LIPID MAPS Proteome Database (LMP007237). Gene ID 855520. UniProt P40164.

Synonyms: -
Function: Core regulatory subunit of the histone H2A phosphatase complex, which dephosphorylates H2AS128ph (gamma-H2A) that has been displaced from sites of DNA lesions in the double-stranded DNA break repair process. Dephosphorylation is necessary for efficient recovery from the DNA damage checkpoint
Function: Core regulatory subunit of the histone H2A phosphatase complex, which dephosphorylates H2AS128ph (gamma-H2A) that has been displaced from sites of DNA lesions in the double-stranded DNA break repair process. Dephosphorylation is necessary for efficient recovery from the DNA damage checkpoint. {ECO:0000269 PubMed:16299494}.
Subcellular Location: Nucleus .
Subcellular Location: Nucleus {ECO:0000269 PubMed:14562095}.
Subunit: Regulatory subunit 3 (R3) of the histone H2A phosphatase complex (HTP-C) consisting of PPH3, PSY2 and PSY4. Interacts with SPT4, SPT5 and TIP41. {ECO:0000269 PubMed:16085932, ECO:0000269 PubMed:16299494}.
Domains: Armadillo-type fold; DUF625